Organism: Homo sapiens

Regulation collected from pathway and interaction resources:
- IGDCC4 (Immunoglobulin superfamily DCC subclass member 4) acts on [this gene product] [Cellinker; PMID 32589946]
- Signalling regulators without a cited paper, each activates [this gene product]: PPP1CA, PRKG1 [KEGG]
- Signalling regulators without a cited paper, each activates (majority of sources) or inhibits [this gene product]: PRKACA [KEGG]
- FOXP3 (Forkhead box protein P3) regulates transcription of [this gene product] [HTRIdb; PMID 20554955]
- HIRA (Protein HIRA) represses transcription of [this gene product] [TRRUST; PMID 9809417]
- Binding partners, no direction known: DDX25 [KEGG]; THRA [KEGG]; THRB [KEGG]; TRB [KEGG]; TRB [KEGG]

Intercellular roles and location: adhesion, cell adhesion, cell surface, extracellular, intracellular, plasma membrane, plasma membrane transmembrane, transmembrane, transmembrane predicted

Target: PLB1
Identifier: Q6P1J6
Protein name: Phospholipase B1, membrane-associated